MNXR194304: reaction in the MetaNetX namespace

Reaction: octyl acetate + CoA = acetyl-CoA + octan-1-ol
Mass and charge balanced.
Compounds:
- octyl acetate (MNXM100604; chebi:87495), C10H20O2, charge 0, SMILES CCCCCCCCOC(C)=O
- CoA (MNXM727276; chebi:57287), C21H32N7O16P3S, charge -4, SMILES CC(C)(COP(=O)([O-])OP(=O)([O-])OC[C@H]1O[C@@H](N2C=NC3=C2N=CN=C3N)[C@H](O)[C@@H]1OP(=O)([O-])[O-])[C@@H](O)C(=O)NCCC(=O)NCCS
- acetyl-CoA (MNXM1104266; chebi:57288), C23H34N7O17P3S, charge -4, SMILES CC(=O)SCCNC(=O)CCNC(=O)[C@H](O)C(C)(C)COP(=O)([O-])OP(=O)([O-])OC[C@H]1O[C@@H](N2C=NC3=C2N=CN=C3N)[C@H](O)[C@@H]1OP(=O)([O-])[O-]
- octan-1-ol (MNXM2410; chebi:16188), C8H18O, charge 0, SMILES CCCCCCCCO

The same reaction in each source database:
- Rhea 64628: octan-1-ol + acetyl-CoA = octyl acetate + CoA
